A biochemical reaction

Equation:
S-Acetylphosphopantetheine + Holo-[citrate (pro-3S)-lyase] <=> Pantetheine 4'-phosphate + Acetyl-[citrate (pro-3S)-lyase]

Compounds:
* Pantetheine 4'-phosphate (C01134, C11H23N2O7PS)
* S-Acetylphosphopantetheine (C03725, C13H25N2O8PS)
* Holo-[citrate (pro-3S)-lyase] (C04298, HSR)
* Acetyl-[citrate (pro-3S)-lyase] (C04334, C2H3OSR)

Substrate-product pairs:
* Pantetheine 4'-phosphate / S-Acetylphosphopantetheine (RC00004)

This reaction is S-acetylphosphopantetheine:deacetyl-[citrate-oxaloacetate-lyase((pro-3S)-CH2COO-->acetate)] S-acetyltransferase.
KEGG reaction R04588

Enzymes:
* deacetyl-[citrate-(pro-3S)-lyase] S-acetyltransferase (EC 2.3.1.49)

Cross-references:
* RHEA: 20396
